Reaction: 4-Hydroxydihydrocinnamaldehyde (MNXM10199) + 4-(hydroxylamino)-N,N-dimethylaniline (MNXM2616) = 3-(4-Hydroxyphenyl)-1-propanol (MNXM117331) + N,N-dimethyl-4-nitrosoaniline (MNXM2697)
Mass and charge balanced.
Compounds:
- 4-Hydroxydihydrocinnamaldehyde (MNXM10199; chebi:80671), C9H10O2, charge 0, SMILES O=CCCC1=CC=C(O)C=C1
- 4-(hydroxylamino)-N,N-dimethylaniline (MNXM2616; chebi:59991), C8H12N2O, charge 0, SMILES CN(C)C1=CC=C(NO)C=C1
- 3-(4-Hydroxyphenyl)-1-propanol (MNXM117331; chebi:179258), C9H12O2, charge 0, SMILES OCCCC1=CC=C(O)C=C1
- N,N-dimethyl-4-nitrosoaniline (MNXM2697; chebi:59990), C8H10N2O, charge 0, SMILES CN(C)C1=CC=C(N=O)C=C1

The same reaction in each source database:
- SABIO-RK: N,N-Dimethyl-4-nitrosoaniline + 3-(4-Hydroxyphenyl)-1-propanol = 4-(Hydroxylamino)-N,N-dimethylaniline + 3-(4-Hydroxyphenyl)propanal

Names: alcohol dehydrogenase (nicotinoprotein)
EC numbers: 1.1.99.36 (alcohol dehydrogenase (nicotinoprotein))
Source identifiers: SABIO-RK 14255
MetaNetX MNXR172145
